Type: natural product

Targets:
- cathepsin D [CTSD] (inhibitor, inhibition; pIC50 7.2; human; PMID 40291136)
- cathepsin E [CTSE] (inhibitor, inhibition; pIC50 6.9; human; PMID 40291136)

Ligand: grassystatin G